Organism: Escherichia coli str. K-12 substr. MG1655
Source: Abasy Atlas

Repressed targets (2):
- rspA (b1581), mannonate/altronate dehydratase: strong evidence
- rspB (b1580), predicted oxidoreductase, Zn-dependent and NAD(P)-binding: strong evidence

Regulon: rspR regulon
Regulator gene: b1540, DNA-binding transcriptional repressor RspR
